MNXR96996: D-cysteine uptake via ABC system (periplasm)

Reaction: H(+) [side 1] + D-cysteine [side 1] + ADP [side 1] + phosphate [side 1] = D-cysteine [side 2] + ATP [side 1] + H2O [side 1]
Mass and charge balanced. Transport between compartments.
Compounds:
- H(+) (MNXM1; mnx:PROTON), H, charge 1, SMILES [H+]
- D-cysteine (MNXM2112; chebi:35236), C3H7NO2S, charge 0, SMILES [NH3+][C@H](CS)C(=O)[O-]
- ADP (MNXM40333; chebi:456216), C10H12N5O10P2, charge -3, SMILES NC1=NC=NC2=C1N=CN2[C@@H]1O[C@H](COP(=O)([O-])OP(=O)([O-])[O-])[C@@H](O)[C@H]1O
- phosphate (MNXM9; chebi:43474), HO4P, charge -2, SMILES [H]OP(=O)([O-])[O-]
- ATP (MNXM3; chebi:30616), C10H12N5O13P3, charge -4, SMILES NC1=NC=NC2=C1N=CN2[C@@H]1O[C@H](COP(=O)([O-])OP(=O)([O-])OP(=O)([O-])[O-])[C@@H](O)[C@H]1O
- H2O (WATER; mnx:WATER), H2O, charge 0, SMILES [H]O[H]

The same reaction in each source database:
- BiGG CYSDabcpp (D-cysteine uptake via ABC system (periplasm)): ADP C10H12N5O10P2 [cytosol] + D-Cysteine [cytosol] + H+ [cytosol] + Phosphate [cytosol] = ATP C10H12N5O13P3 [cytosol] + H2O H2O [cytosol] + D-Cysteine [periplasm]
- ModelSEED rxn08282 (D-cysteine uptake via ABC system (periplasm); CYSDabcpp; D-cysteine uptake via ABC system): H2O [inside] + ATP [inside] + D-Cysteine [outside] = ADP [inside] + Phosphate [inside] + H+ [inside] + D-Cysteine [inside]
